Relations of Homo sapiens ADPRM in HumanCyc, through Pathway Commons
These relations were computed from reaction records, so a cited paper may support only one of the underlying steps.

ADPRM catalyses a step that follows the step catalysed by ADPRH; ADPRS; BST1; CD38 [PMID 8253715]; PARG; PCYT1A [PMID 7918629]; PCYT1B.
ADPRM catalyses a step that precedes the step catalysed by AK1; AK2 [PMID 5484814, 6182143, 17052728, 18462755, 21389046, 25692488]; AK3; AK4; AK5 [PMID 10215863]; AK7; AK8; AMPD1 [PMID 1429593, 9857047, 17052728, 18462755, 21389046, 25692488]; AMPD2 [PMID 1429593, 7646062, 9857047, 15646034, 17052728, 18462755 and 2 more]; AMPD3 [PMID 1429593, 9857047, 17052728, 18462755, 21389046, 25692488]; CMPK1 [PMID 11912132]; CMPK2; GPAM; GPAT2; GPAT3; GPAT4; NT5C1A [PMID 8967393, 11133996]; NT5C1B [PMID 11690631, 12750059, 17052728, 18462755, 21389046, 25692488]; NT5C2; NT5C3A; NT5E; PGS1; PHOSPHO1 [PMID 15175005]; PUS3; PUS7.
ADPRM catalyses a step that precedes the step catalysed by TRUB1.
ADPRM controls consumption of (2R)-CDP-glycerol(2-); ADP-D-ribose(2-) [PMID 17052728, 18462755, 21389046, 25692488]; CDP-choline(1-).
ADPRM controls production of D-ribofuranose 5-phosphate(2-) [PMID 17052728, 18462755, 21389046, 25692488]; adenosine 5'-monophosphate(2-) [PMID 17052728, 18462755, 21389046, 25692488]; choline phosphate(1-); cytidine 5'-monophosphate(2-); sn-glycerol 3-phosphate(2-).